BglR regulon
Thermotoga naphthophila RKU-10, RegPrecise 3

Biological process: Beta-glucosides utilization
Effector: Cellobiose
Regulator family: ROK
Regulator locus tag: Tnap_0663
Regulog: BglR - Thermotogales
Regulator type: Transcription factor
Regulation mode: repressor
Size: 9 genes in 1 operons
Method: comparative genomics reconstruction; positions are relative to the first gene's start codon

Regulated operons:
Operon bglR-bglE-bglF-bglG-bglK-bglL-TM0026-bglB-lamA
  Site: AATTTCTTTCTGAGGAAGATAGA at -45 (score 6.8)
  bglR (Tnap_0663): Cellobiose-responsive regulator of beta-glucosides utilization, ROK family
  bglE (Tnap_0662): Beta-glucoside ABC transport system, sugar-binding protein
  bglF (Tnap_0661): Beta-glucoside ABC transport system, permease protein 1
  bglG (Tnap_0660): Beta-glucoside ABC transport system, permease protein 2
  bglK (Tnap_0659): Beta-glucoside ABC transport system, ATP-binding protein 1
  bglL (Tnap_0658): Beta-glucoside ABC transport system, ATP-binding protein 2
  TM0026 (Tnap_0657): Hypothetical protein TM0026, BglR regulon
  bglB (Tnap_0656): Beta-glucosidase (EC 3.2.1.21)
  lamA (Tnap_0655): Laminarinase (EC 3.2.1.39)
